A KEGG reference pathway (all organisms)

Interactions and regulation
Key: -> activation, -| inhibition, => induced expression, =| repressed expression, --- binding, -+- dissociation, ..> indirect effect, -/- lost interaction, ... state change.
sipA -> ACTN1_4; VCL
ACTN1_4 -> ACTB_G1
ospE -| ILK
ILK -> ACTB_G1
icsB -| RHOA; RAC1; CDC42
RHOA -> DIAPH1; ROCK1/ROCK2
DIAPH1 -> ACTB_G1 (indirect effect)
ROCK1/ROCK2 -> MYL2 group (MYL2, MYL5, MYL7, MYL9, MYL10, MYL12, MYLPF) (phosphorylation)
MYL2 group -> ACTB_G1 (indirect effect)
RAC1 -> WASF1/WASF2
WASF1/WASF2 -> ACTR2 group (ACTR2, ACTR3, ARPC5, ARPC4, ARPC3, ARPC1A_B, ARPC2)
ACTR2 group -> ACTB_G1
the complex of VCL + TLN -> ACTB_G1
ipgB1 -> ELMO1/ELMO2; RAC1; CDC42
sipA -> RHOA (indirect effect)
ipgB2 -> RHOA
sipB --- CD44
the complex of sipB + sipC --- the complex of ITGA5 + ITGB1
the complex of ITGA5 + ITGB1 -> SRC; PTK2
the complex of ITGA5 + ITGB1 --- ACTN1_4; ILK; TLN
TLN --- VCL
PTK2 --- TLN
PTK2 -> CTTN; the complex of BCAR1 + CRK; PXN (phosphorylation)
PTK2 -> RHOA (indirect effect)
PXN -> the complex of BCAR1 + CRK
PXN -> CDC42 (indirect effect)
the complex of BCAR1 + CRK -> ELMO1/ELMO2
CTTN -> CRK; ACTR2 group
SRC --- TLN
SRC -> CTTN; the complex of BCAR1 + CRK; PXN (phosphorylation)
SRC -> RHOA (indirect effect)
sipD --- ITGA5
sipC -> SRC
the complex of DOCK1 + ELMO1/ELMO2 -> RAC1
the complex of icsA + icsB -> WASL
WASL -> ACTR2 group
WASL --- VCL
VCL --- PFN
CDC42 --- WASL
ATM -> TP53
TP53 => BCL2L1; BCL2
ipgD -> 1-Phosphatidyl-1D-myo-inositol 5-phosphate
1-Phosphatidyl-1D-myo-inositol 5-phosphate -> EGFR
EGFR -> PIK3CA_B_D/PIK3R1_2_3
PIK3CA_B_D/PIK3R1_2_3 -> Phosphatidylinositol-3,4,5-trisphosphate
Phosphatidylinositol-3,4,5-trisphosphate -> CYTH; AKT
CYTH -> ARF6
ARF6 -> ARF1_2
ARF1_2 -> WASF1/WASF2
AKT -> MDM2 (phosphorylation)
AKT -> RPS6KB (phosphorylation, indirect effect)
AKT -| FOXO1 group (FOXO1, FOXO3, FOXO4, FOXO6); GSK3A/GSK3B (phosphorylation)
MDM2 -| TP53
PLCB group (PLCB, PLCD, PLCE, PLCG1, PLCG2, PLCZ) -> D-myo-Inositol 1,4,5-trisphosphate
D-myo-Inositol 1,4,5-trisphosphate -> ITPR1/ITPR2/ITPR3
ITPR1/ITPR2/ITPR3 -> Calcium cation
Calcium cation -> CAST
CAST -| the complex of CAPNS1 + CAPN1/CAPN2
fimA -> the complex of HK + VDAC1
the complex of HK + VDAC1 -| BAX (indirect effect)
BAX -> CYC (indirect effect)
espG -| CAST (indirect effect)
CAPN1/CAPN2 -| TP53 (phosphorylation)
BNIP3 -> PPID
IL1B -> IL1R1
IL1R1 -> TRAF6 (indirect effect)
TRAF6 -> the complex of MAP3K7IP1/MAP3K7IP2/MAP3K7IP3 + MAP3K7
the complex of MAP3K7IP1/MAP3K7IP2/MAP3K7IP3 + MAP3K7 -> IKBKA/IKBKB (phosphorylation)
Lipopolysaccharide -> CD14
CD14 -> TLR4
TLR4 -> TRAF6 (indirect effect)
ospC -| CASP4
CASP4 -> IL1B; IL18 (indirect effect)
ospG -| UBE2D
ipaH9.8 -| U2AF1
U2AF1 => IL8; CCL5; CSF2; IL1B
TNF -> TNFRSF1A
TNFRSF1A -> the complex of TRAF2/TRAF5 + RIPK1 + TRADD
the complex of TRAF2/TRAF5 + RIPK1 + TRADD -> the complex of MAP3K7IP1/MAP3K7IP2/MAP3K7IP3 + MAP3K7
fliC -> TLR5
TLR5 -> TRAF6 (indirect effect)
ospI -| UBE2N
the complex of UBE2N + UBE2V -> TRAF2/TRAF5 (ubiquitination)
the complex of ipaH9.8 + TNIP1 -| IKBKG
the complex of IKBKA/IKBKB + IKBKG phosphorylates NFKBIA/NFKBIB
NFKBIA/NFKBIB -+- the complex of NFKB1 + RELA
the complex of NFKB1 + RELA => TNF; IL8; TIFA
the complex of RBX1/CUL1/SKP1 + FBXW1_11 + UBE2D -> NFKBIA/NFKBIB (ubiquitination)
ipaH1.4_2.5 -| RNF31 (ubiquitination)
Diacylglycerol -> PRKCD/PRKCE/PRKCQ
PRKCD/PRKCE/PRKCQ -> TRAF2 (indirect effect)
TRAF2 -> RIPK1
RIPK1 -> the complex of MAP3K7IP1/MAP3K7IP2/MAP3K7IP3 + MAP3K7
the complex of RBCK1 + RNF31 + SHARPIN -> RIPK1 (ubiquitination)
ipaH0722 -| TRAF2
nleE -| MAP3K7IP1/MAP3K7IP2/MAP3K7IP3 (methylation)
ipaH4.5 -| RELA (ubiquitination)
Diacylglycerol -> the complex of BCL10 + MALT1 (indirect effect)
the complex of BCL10 + MALT1 -> TRAF6
D-glycero-beta-D-manno-Heptose 1,7-bisphosphate -> TIFA (indirect effect)
TIFA -> TRAF6
the complex of UBE2V + UBE2N -> TRAF6
ospF -| ERK; P38 (dephosphorylation)
ERK -> RPS6KA5 (phosphorylation)
RPS6KA5 -> H3; CBX3 (phosphorylation)
H3 => IL8
CBX3 => IL8
the complex of NOD1 + ARHGEF2 -> RIPK2
RIPK2 -> IKBKA/IKBKB (phosphorylation)
RIPK2 -> JNK (indirect effect)
RIPK2 => BCL2 (indirect effect)
BCL2 -| PPID
JNK -> JUN (phosphorylation)
CGAS -> STING1 via Cyclic GMP-AMP
ipaJ -| ARF1_2
ARF1_2 -> STING1
STING1 -> TBK1
TBK1 -> IRF3
IRF3 => IFNB
the complex of ATG16L1 + ATG5 + ATG12 -> MAP1LC
MYD88 -> TBK1 (indirect effect)
ipaH4.5 -| TBK1 (ubiquitination)
RRAGA_B/RRAGC_D -> MTOR/RAPTOR/AKT1S1
1-Phosphatidyl-1D-myo-inositol 3-phosphate --- WIPI1_2
WIPI1_2 --- TECPR1
TECPR1 --- ATG5
ATG5 --- icsA
MAP1LC --- SQSTM1; CALCOCO2
CALCOCO2 --- UBB group (UBB, UBB_C, RP-L40e, RP-S27Ae); SEPT2 group (SEPT2, SEPT3_9_12, SEPT6_8_11, SEPT7)
SQSTM1 --- UBB group; SEPT2 group
alpha-D-Galactosyl-(1->4)-beta-D-galactosyl-(1->4)-beta-D-glucosyl-(1<->1)-ceramide -> stxB
stxB -+- stxA
icsB -| ATG5
the complex of icsB + FNBP1 -| SQSTM1; CALCOCO2 (indirect effect)
icsP -| C3
C3 is linked to ATG16L1 (relation type not given)
ATG16L1 is linked to MAP1LC (relation type not given)
prgJ -> NAIP
NAIP -> NLRC4
NLRC4 -> the complex of PYCARD + CASP1
ipaH7.8 -| GLMN
GLMN -| NLRP3; NLRC4
NLRP3 -> the complex of PYCARD + CASP1
CASP1 -> IL1B; IL18
yscF -> NAIP

Orthologs on the map
hexokinase (HK, K00844) [EC 2.7.1.1]: human HK1, HK2, HK3, HKDC1; budding yeast GLK1, EMI2, HXK1, HXK2, NGK1
phosphatidylinositol 3-kinase (PIK3C3, VPS34, K00914) [EC 2.7.1.137]: human PIK3C3; budding yeast VPS34
phosphatidylinositol-4,5-bisphosphate 3-kinase catalytic subunit alpha/beta/delta (PIK3CA_B_D, K00922) [EC 2.7.1.153]: human PIK3CA, PIK3CB, PIK3CD, PIK3CG
phosphatidylinositol phospholipase C, gamma-1 (PLCG1, K01116) [EC 3.1.4.11]: human PLCG1
calpain-1 (CAPN1, K01367) [EC 3.4.22.52]: human CAPN1
caspase 1 (CASP1, K01370) [EC 3.4.22.36]: human CASP1
apoptosis regulator BAX (BAX, K02159): human BAX
apoptosis regulator Bcl-2 (BCL2, K02161): human BCL2
flagellin (fliC, hag, K02406): E. coli fliC
nuclear factor NF-kappa-B p105 subunit (NFKB1, K02580): human NFKB1
NF-kappa-B inhibitor beta (NFKBIB, K02581): human NFKBIB
phosphoinositide-3-kinase regulatory subunit alpha/beta/delta (PIK3R1_2_3, K02649): human P3R3URF-PIK3R3, PIK3R5, PIK3R1, PIK3R2, PIK3R3
receptor-interacting serine/threonine-protein kinase 1 (RIPK1, RIP1, K02861) [EC 2.7.11.1]: human RIPK1
ubiquitin-large subunit ribosomal protein L40e (RP-L40e, RPL40, K02927): human UBA52; budding yeast RPL40A, RPL40B
ubiquitin-small subunit ribosomal protein S27Ae (RP-S27Ae, RPS27A, K02977): human RPS27A; budding yeast RPS31
glycogen synthase kinase 3 beta (GSK3B, K03083) [EC 2.7.11.26]: human GSK3B
S-phase kinase-associated protein 1 (SKP1, CBF3D, K03094): human SKP1; budding yeast SKP1
tumor necrosis factor superfamily, member 2 (TNF, TNFA, K03156): human TNF
tumor necrosis factor receptor superfamily member 1A (TNFRSF1A, TNFR1, K03158): human TNFRSF1A
tumor necrosis factor receptor type 1-associated DEATH domain protein (TRADD, K03171): human TRADD
TNF receptor-associated factor 2 (TRAF2, K03173) [EC 2.3.2.27]: human TRAF2
TNF receptor-associated factor 6 (TRAF6, K03175) [EC 2.3.2.27]: human TRAF6
type III secretion protein F (yscF, sctF, K03221)
cullin 1 (CUL1, CDC53, K03347): human CUL1; budding yeast CDC53
F-box and WD-40 domain protein 1/11 (FBXW1_11, BTRC, K03362): human FBXW11, BTRC
calpain-2 (CAPN2, K03853) [EC 3.4.22.53]: human CAPN2
E3 ubiquitin-protein ligase RBX1 (RBX1, ROC1, K03868) [EC 2.3.2.32]: human RBX1; budding yeast HRT1
complement component 3 (C3, K03990): human C3
calpastatin (CAST, K04281): human CAST
epidermal growth factor receptor (EGFR, ERBB1, K04361) [EC 2.7.10.1]: human EGFR
mitogen-activated protein kinase 1/3 (ERK, MAPK1_3, K04371) [EC 2.7.11.24]: human MAPK1, MAPK3; budding yeast FUS3, KSS1
interleukin 1 receptor type I (IL1R1, CD121a, K04386): human IL1R1
monocyte differentiation antigen CD14 (CD14, K04391): human CD14
Ras-related C3 botulinum toxin substrate 1 (RAC1, K04392): human RAC1
cell division control protein 42 (CDC42, K04393): human CDC42; budding yeast CDC42
caspase 4 (CASP4, CASP11, K04394) [EC 3.4.22.57, 3.4.22.64]: human CASP4
TAK1-binding protein 1 (MAP3K7IP1, TAB1, K04403): human TAB1
TAK1-binding protein 2 (MAP3K7IP2, TAB2, K04404): human TAB2
mitogen-activated protein kinase kinase kinase 7 (MAP3K7, TAK1, K04427) [EC 2.7.11.25]: human MAP3K7
C-crk adapter molecule crk (CRK, CRKII, K04438): human CRK, CRKL
mitogen-activated protein kinase 8/9/10 (c-Jun N-terminal kinase) (JNK, K04440) [EC 2.7.11.24]: human MAPK8, MAPK9, MAPK10
p38 MAP kinase (P38, K04441) [EC 2.7.11.24]: human MAPK14, MAPK11, MAPK13, MAPK12; budding yeast HOG1
ribosomal protein S6 kinase alpha-5 (RPS6KA5, MSK1, K04445) [EC 2.7.11.1]: human RPS6KA5
transcription factor AP-1 (JUN, K04448): human JUN
tumor protein p53 (TP53, P53, K04451): human TP53
RAC serine/threonine-protein kinase (AKT, K04456) [EC 2.7.11.1]: human AKT3, AKT1, AKT2
inhibitor of nuclear factor kappa-B kinase subunit alpha (IKBKA, IKKA, K04467) [EC 2.7.11.10]: human CHUK
Ras homolog gene family, member A (RHOA, K04513): human RHOA; budding yeast RHO1
Rho-associated protein kinase 1 (ROCK1, K04514) [EC 2.7.11.39]: human ROCK1, ROCK2
interleukin 1 beta (IL1B, K04519): human IL1B
Bcl-2-like 1 (apoptosis regulator Bcl-X) (BCL2L1, bcl-xL, K04570): human BCL2L1
ribosomal protein S6 kinase beta (RPS6KB, K04688) [EC 2.7.11.1]: human RPS6KB1, RPS6KB2
serine-protein kinase ATM (ATM, TEL1, K04728) [EC 2.7.11.1]: human ATM; budding yeast TEL1
myeloid differentiation primary response protein MyD88 (MYD88, K04729): human MYD88
NF-kappa-B inhibitor alpha (NFKBIA, K04734): human NFKBIA
transcription factor p65 (RELA, K04735): human RELA
inositol 1,4,5-triphosphate receptor type 1 (ITPR1, K04958): human ITPR1
inositol 1,4,5-triphosphate receptor type 2 (ITPR2, K04959): human ITPR2
inositol 1,4,5-triphosphate receptor type 3 (ITPR3, K04960): human ITPR3
TANK-binding kinase 1 (TBK1, K05410) [EC 2.7.11.10]: human TBK1
interferon regulatory factor 3 (IRF3, K05411): human IRF3
interferon beta (IFNB, K05415): human IFNB1
granulocyte-macrophage colony-stimulating factor (CSF2, GMCSF, K05427): human CSF2
interleukin 18 (IL18, IL1F4, K05482): human IL18
actin beta/gamma 1 (ACTB_G1, K05692): human ACTB, ACTG1
actinin alpha 1/4 (ACTN1_4, K05699): human ACTN4, ACTN1, ACTN2, ACTN3
vinculin (VCL, K05700): human VCL
tyrosine-protein kinase Src (SRC, K05704) [EC 2.7.10.2]: human SRC
integrin beta 1 (ITGB1, CD29, K05719): human ITGB1
focal adhesion kinase 1 (PTK2, FAK, K05725) [EC 2.7.10.2]: human PTK2
breast cancer anti-estrogen resistance 1 (BCAR1, CAS, K05726): human BCAR1
diaphanous 1 (DIAPH1, K05740): human DIAPH1
WAS protein family, member 2 (WASF2, K05748): human WASF2
WAS protein family, member 1 (WASF1, K05753): human WASF1
actin related protein 2/3 complex, subunit 5 (ARPC5, K05754): human ARPC5, ARPC5L; budding yeast ARC15
actin related protein 2/3 complex, subunit 4 (ARPC4, K05755): human ARPC4; budding yeast ARC19
actin related protein 2/3 complex, subunit 3 (ARPC3, K05756): human ARPC3; budding yeast ARC18
actin related protein 2/3 complex, subunit 1A/1B (ARPC1A_B, K05757): human ARPC1B, ARPC1A; budding yeast ARC40
actin related protein 2/3 complex, subunit 2 (ARPC2, K05758): human ARPC2; budding yeast ARC35
profilin (PFN, K05759): human PFN3, PFN4, PFN1, PFN2; budding yeast PFY1
paxillin (PXN, K05760): human PXN
phosphatidylinositol phospholipase C, delta (PLCD, K05857) [EC 3.1.4.11]: human PLCD3, PLCD1, PLCD4; budding yeast PLC1
phosphatidylinositol phospholipase C, beta (PLCB, K05858) [EC 3.1.4.11]: human PLCB1, PLCB2, PLCB3, PLCB4
phosphatidylinositol phospholipase C, gamma-2 (PLCG2, K05859) [EC 3.1.4.11]: human PLCG2
phosphatidylinositol phospholipase C, epsilon (PLCE, K05860) [EC 3.1.4.11]: human PLCE1
phosphatidylinositol phospholipase C, zeta (PLCZ, K05861) [EC 3.1.4.11]: human PLCZ1
voltage-dependent anion channel protein 1 (VDAC1, K05862): human VDAC1
peptidyl-prolyl isomerase D (PPID, CYPD, K05864) [EC 5.2.1.8]: human PPID; budding yeast CPR7, CPR6
novel protein kinase C delta type (PRKCD, K06068) [EC 2.7.11.13]: human PRKCD, PRKCE, PRKCH, PRKCQ
cortactin (CTTN, EMS1, K06106): human CTTN, HCLS1
CD44 antigen (CD44, K06256): human CD44
talin (TLN, K06271): human TLN1, TLN2
integrin-linked kinase (ILK, K06272) [EC 2.7.11.1]: human ILK
integrin alpha 5 (ITGA5, CD49e, K06484): human ITGA5
E3 ubiquitin-protein ligase Mdm2 (MDM2, K06643) [EC 2.3.2.27]: human MDM2
ubiquitin-conjugating enzyme E2 D (UBE2D, UBC4, K06689) [EC 2.3.2.23]: human UBE2E3, UBE2D4, UBE2D1, UBE2D2, UBE2D3, UBE2E1, UBE2E2; budding yeast UBC4, UBC5
forkhead box protein O1 (FOXO1, K07201): human FOXO1
serine/threonine-protein kinase mTOR (MTOR, FRAP, K07203) [EC 2.7.11.1]: human MTOR; budding yeast TOR1, TOR2
regulatory associated protein of mTOR (RAPTOR, K07204): human RPTOR; budding yeast KOG1
inhibitor of nuclear factor kappa-B kinase subunit beta (IKBKB, IKKB, K07209) [EC 2.7.11.10]: human IKBKB
inhibitor of nuclear factor kappa-B kinase subunit gamma (IKBKG, IKKG, K07210): human IKBKG
major type 1 subunit fimbrin (pilin) (fimA, K07345): E. coli yadN, elfA, ycbU, yraH, fimA
B-cell CLL/lymphoma 10 (BCL10, K07368): human BCL10
mucosa-associated lymphoid tissue lymphoma translocation protein 1 (MALT1, K07369) [EC 3.4.22.-]: human MALT1
ADP-ribosylation factor 1/2 (ARF1_2, K07937): human ARF1; budding yeast ARF2, ARF1
ADP-ribosylation factor 6 (ARF6, K07941): human ARF6; budding yeast ARF3
phosphoinositide-3-kinase, regulatory subunit 4 (PIK3R4, VPS15, K08333) [EC 2.7.11.1]: human PIK3R4; budding yeast VPS15
beclin (BECN, VPS30, K08334): human BECN2, BECN1; budding yeast VPS30
ubiquitin-like protein ATG12 (ATG12, K08336): human ATG12; budding yeast ATG12
autophagy-related protein 5 (ATG5, K08339): human ATG5; budding yeast ATG5
calpain, small subunit 1 (CAPNS1, CAPN4, K08583): human CAPNS1
nucleotide-binding oligomerization domain-containing protein 1 (NOD1, CARD4, K08727): human NOD1
cytochrome c (CYC, K08738): human CYCS; budding yeast CYC7, CYC1
ubiquitin B/C (UBB_C, K08770): human UBB, UBC; budding yeast UBI4
glycogen synthase kinase 3 alpha (GSK3A, K08822) [EC 2.7.11.26]: human GSK3A
receptor-interacting serine/threonine-protein kinase 2 (RIPK2, K08846) [EC 2.7.11.1]: human RIPK2
forkhead box protein O3 (FOXO3, K09408): human FOXO3
TNF receptor-associated factor 5 (TRAF5, K09849): human TRAF5
interleukin 8 (IL8, CXCL8, K10030): human CXCL8
toll-like receptor 4 (TLR4, CD284, K10160): human TLR4
toll-like receptor 5 (TLR5, K10168): human TLR5
myosin regulatory light chain 2 (MYL2, K10351): human MYL2
microtubule-associated protein 1 light chain (MAP1LC, K10435): human MAP1LC3BP1, MAP1LC3C, MAP1LC3B2, MAP1LC3B, MAP1LC3A
ubiquitin-conjugating enzyme E2 N (UBE2N, BLU, K10580) [EC 2.3.2.23]: human UBE2NL, UBE2N; budding yeast UBC13
RanBP-type and C3HC4-type zinc finger-containing protein 1 (RBCK1, HOIL1, K10630) [EC 2.3.2.31]: human RBCK1
ubiquitin-conjugating enzyme E2 variant (UBE2V, K10704): human UBE2V1P16, UBE2V1, UBE2V2; budding yeast MMS2
shiga toxin subunit A (stxA, K11006)
shiga toxin subunit B (stxB, K11007)
enterotoxin Set1A (set1A, K11011)
enterotoxin Set1B (set1B, K11012)
histone H3 (H3, K11253): human H3C14, H3-3A, H3-3B, H3C15, H3Y2, H3Y1, H3-5, H3-7, H3C13, H3-4, H3C1, H3C4, H3C3, H3C6, H3C11, H3C8, H3C12, H3C10, H3C2, H3C7; budding yeast HHT1, HHT2
chromobox protein 3 (CBX3, HP1G, K11586): human CBX3
E3 ubiquitin-protein ligase RNF31 (RNF31, HOIP, K11974) [EC 2.3.2.31]: human RNF31
forkhead box protein O4 (FOXO4, K12358): human FOXO4
engulfment and cell motility protein 1 (ELMO1, CED12, K12366): human ELMO1
C-C motif chemokine 5 (CCL5, K12499): human CCL5
stimulator of interferon genes protein (STING1, TMEM173, K12654): human STING1
outer membrane protein IcsA (icsA, virG, K12679)
myosin regulatory light chain 5 (MYL5, K12753): human MYL5
myosin regulatory light chain 7 (MYL7, K12754): human MYL7
myosin regulatory light chain 9 (MYL9, K12755): human MYL9
myosin regulatory light chain 10 (MYL10, K12756): human MYL10
myosin regulatory light chain 12 (MYL12, K12757): human MYL12B, MYL12A
fast skeletal myosin light chain 2 (MYLPF, K12758): human MYL11
LEE-encoded effector EspG (espG, virA, K12785)
Rho guanine nucleotide exchange factor 2 (ARHGEF2, GEF-H1, K12791): human ARHGEF2
TAK1-binding protein 3 (MAP3K7IP3, TAB3, K12793): human TAB3
apoptosis-associated speck-like protein containing a CARD (PYCARD, ASC, K12799): human PYCARD
NACHT, LRR and PYD domains-containing protein 3 (NLRP3, PYPAF1, K12800): human NLRP3
NLR family CARD domain-containing protein 4 (NLRC4, CARD12, K12805): human NLRC4
baculoviral IAP repeat-containing protein 1 (NAIP, BIRC1, K12807): human NAIP
splicing factor U2AF 35 kDa subunit (U2AF1, K12836): human U2AF1L5, U2AF1L4, U2AF1
phosphatidylinositol-4,5-bisphosphate 4-phosphatase (ipgD, sopB, K13085) [EC 3.1.3.78]
invasin A (sipA, ipaA, K13284)
invasin B (sipB, ipaB, K13285)
invasin C (sipC, ipaC, K13286)
invasin D (sipD, ipaD, K13287)
phosphothreonine lyase (ospF, mkaD, K13450) [EC 4.2.3.-]
outer membrane protease (icsP, sopA, K13520) [EC 3.4.23.-]
dedicator of cytokinesis protein 1 (DOCK1, K13708): human DOCK1
protein IpgB1 (ipgB1, K13742)
protein IpgB2 (ipgB2, K13743)
virulence protein IcsB (icsB, bopA, K13790)
invasion plasmid antigen (ipaH9.8, K13791)
secreted effector OspG (ospG, K13792)
secreted effector OspE (ospE, espO, K13793)
sequestosome 1 (SQSTM1, K14381): human SQSTM1
BCL2/adenovirus E1B 19 kDa protein-interacting protein 3 (BNIP3, K15464): human BNIP3
proline-rich AKT1 substrate 1 (AKT1S1, PRAS40, K16184): human AKT1S1
Ras-related GTP-binding protein A/B (RRAGA_B, K16185): human RRAGB, RRAGA; budding yeast GTR1
Ras-related GTP-binding protein C/D (RRAGC_D, K16186): human RRAGD, RRAGC; budding yeast GTR2
septin 3/9/12 (SEPT3_9_12, K16938): human SEPTIN9, SEPTIN12, SEPTIN3; budding yeast CDC10
septin 6/8/11 (SEPT6_8_11, K16939): human SEPTIN6, SEPTIN8, SEPTIN11
septin 2 (SEPT2, K16942): human SEPTIN2
septin 7 (SEPT7, CDC3, K16944): human SEPTIN7; budding yeast CDC3
actin-related protein 2 (ACTR2, ARP2, K17260): human ACTR2; budding yeast ARP2
Rho-associated protein kinase 2 (ROCK2, K17388) [EC 2.7.11.39]: human ROCK2
cyclic GMP-AMP synthase (CGAS, MB21D1, K17834) [EC 2.7.7.86]: human CGAS
forkhead box protein O6 (FOXO6, K17847): human FOXO6
beclin 1-associated autophagy-related key regulator (ATG14L, ATG14, K17889): human ATG14
autophagy-related protein 16-1 (ATG16L1, K17890): human ATG16L1
autophagy-related protein 18 (WIPI1_2, ATG18, K17908): human WIPI2, WIPI1; budding yeast ATG18, ATG21
tectonin beta-propeller repeat-containing protein 1 (TECPR1, K17988): human TECPR1
novel protein kinase C epsilon type (PRKCE, K18050) [EC 2.7.11.13]: human PRKCE
novel protein kinase C theta type (PRKCQ, K18052) [EC 2.7.11.13]: human PRKCQ
cytohesin (CYTH, K18441): human CYTH4, CYTH3, CYTH2, CYTH1
actin-related protein 3 (ACTR3, ARP3, K18584): human ACTR3, ACTR3B, ACTR3C; budding yeast ARP3
engulfment and cell motility protein 2 (ELMO2, CED12A, K18985): human ELMO2
formin-binding protein 1 (FNBP1, K20121): human FNBP1, FNBP1L; budding yeast BZZ1
shank-associated RH domain-interacting protein (SHARPIN, K20894): human SHARPIN
calcium-binding and coiled-coil domain-containing protein 2 (CALCOCO2, NDP52, K21348): human CALCOCO2
type III secretion system protein (prgJ, K22487)
glomulin (GLMN, K23345): human GLMN
neural Wiskott-Aldrich syndrome protein (WASL, K23612): human WASL; budding yeast LAS17
T3SS secreted effector NleE (nleE, ospZ, K23654)
TRAF-interacting protein with FHA domain-containing protein A (TIFA, K23826): human TIFA
glutamine deamidase (ospI, K23827)
E3 ubiquitin-protein ligase IpaH1.4/2.5 (ipaH1.4_2.5, K23828) [EC 2.3.2.27]
TNFAIP3-interacting protein 1 (TNIP1, ABIN1, K23829): human TNIP1
E3 ubiquitin-protein ligase IpaH4.5 (ipaH4.5, K23830) [EC 2.3.2.27]
E3 ubiquitin-protein ligase IpaH0722 (ipaH0722, K23831) [EC 2.3.2.27]
cysteine protease IpaJ (ipaJ, K23832) [EC 3.4.22.-]
secreted effector OspC (ospC, K23833)
E3 ubiquitin-protein ligase IpaH7.8 (ipaH7.8, K23834) [EC 2.3.2.27]

Compounds
Calcium cation (C00076)
L-Leucine (C00123)
Diacylglycerol (C00165)
Potassium cation (C00238)
Lipopolysaccharide (C00338)
L-Isoleucine (C00407)
D-myo-Inositol 1,4,5-trisphosphate (C01245)
1-Phosphatidyl-1D-myo-inositol 3-phosphate (C04549)
1-Phosphatidyl-D-myo-inositol 4,5-bisphosphate (C04637)
alpha-D-Galactosyl-(1->4)-beta-D-galactosyl-(1->4)-beta-D-glucosyl-(1<->1)-ceramide (C04737)
Phosphatidylinositol-3,4,5-trisphosphate (C05981)
D-glycero-beta-D-manno-Heptose 1,7-bisphosphate (C11472)
1-Phosphatidyl-1D-myo-inositol 5-phosphate (C11557)
Cyclic GMP-AMP (C20640)

The pathway described above: Shigellosis
KEGG reference pathway map05131
Class: Human Diseases > Infectious disease: bacterial

Shigellosis, or bacillary dysentery, is an intestinal infection caused by Shigella, a genus of enterobacteria. Shigella are potential food-borne pathogens that are capable of colonizing the intestinal epithelium by exploiting epithelial-cell functions and circumventing the host innate immune response. During basolateral entry into the host-cell cytoplasm, Shigella deliver a subset of effectors into the host cells through the type III secretion system. The effectors induce membrane ruffling through the stimulation of the Rac1-WAVE-Arp2/3 pathway, enabling bacterial entry into the epithelial cells. During multiplication within the cells, Shigella secrete another subset of effectors. VirG induces actin polymerization at one pole of the bacteria, allowing the bacteria to spread intracellularly and to infect adjacent cells. OspF, OspG and IpaH(9.8) downregulate the production of proinflammatory cytokines such as IL-8, helping bacteria circumvent the innate immune response.

Modules
EHEC pathogenicity signature, Shiga toxin (M00363)

Network elements (human)
Escherichia/Shigella NleE/OspZ to TNF-NFKB signaling pathway (N00927)
Shigella IpaH9.8 to NOD-NFKB signaling pathway (N00941)
Shigella OspG to TNF-NFKB signaling pathway (N00942)
Shigella IpaH4.5 to TNF-NFKB signaling pathway (N00943)
Shigella OspI to TNF-NFKB signaling pathway (N00944)
Shigella IpaH1.4/2.5 to TNF-NFKB signaling pathway (N00945)
Shigella IpaJ to cGAS-STING signaling pathway (N00946)
Shigella Ipa4.5 to cGAS-STING signaling pathway (N00947)
Shigella IpaH7.8 to NLRP3 Inflammasome signaling pathway (N00948)
Shigella IpaB to NLRC4 Inflammasome signaling pathway (N00949)
Shigella FimA to crosstalk between extrinsic and intrinsic apoptotic pathways (N00950)
Shigella IpgB1 to ITGA/B-RHOG-RAC signaling pathway (N00952)
Shigella IpgD to ARNO-ARF-ACTB_G signaling pathway (N01067)
Shigella IpgB1 to ITGA/B-FAK-RAC signaling pathway (N01069)
Shigella IpgB1 to ITGA/B-FAK-CDC42 signaling pathway (N01071)
Shigella IpgB2 to ITGA/B-RhoGEF-RhoA signaling pathway (N01073)
Shigella IpaA to ITGA/B-RhoGEF-RhoA signaling pathway (N01074)
Shigella IcsB to ITGA/B-RhoGEF-RhoA signaling pathway (N01075)
Shigella IcsB to ITGA/B-FAK-CDC42 signaling pathway (N01076)
Shigella IcsB to ITGA/B-FAK-RAC signaling pathway (N01077)
Shigella IpaC to Actin signaling pathway (N01079)
Shigella IpaB/C/D to ITGA/B-TALIN/VINCULIN signaling pathway (N01081)
Shigella IpaA to ITGA/B-TALIN/VINCULIN signaling pathway (N01082)
Shigella OspE to ITGA/B-TALIN/VINCULIN signaling pathway (N01083)
Shigella OspF to TLR2/4-MAPK signaling pathway (N01283)
Shigella IcsP to Autophagy-vesicle elongation (N01284)

Diseases
Shigellosis (H00299)

Related pathways
Bacterial secretion system (map03070)
MAPK signaling pathway (map04010)
NF-kappa B signaling pathway (map04064)
Autophagy - animal (map04140)
Apoptosis (map04210)
Focal adhesion (map04510)
NOD-like receptor signaling pathway (map04621)
Cytosolic DNA-sensing pathway (map04623)
Regulation of actin cytoskeleton (map04810)

References
Schnupf P and Sansonetti PJ. Shigella Pathogenesis: New Insights through Advanced Methodologies. Microbiol Spectr 7:BAI-0023-2019 (2019) doi:10.1128/microbiolspec.BAI-0023-2019
Mattock E and Blocker AJ. How Do the Virulence Factors of Shigella Work Together to Cause Disease? Front Cell Infect Microbiol 7:64 (2017) doi:10.3389/fcimb.2017.00064
Ashida H et al. Shigella manipulates host immune responses by delivering effector proteins with specific roles. Front Immunol 6:219 (2015) doi:10.3389/fimmu.2015.00219
Sasakawa C. A new paradigm of bacteria-gut interplay brought through the study of Shigella. Proc Jpn Acad Ser B Phys Biol Sci 86:229-43 (2010) doi:10.2183/pjab.86.229
Ashida H et al. Manipulation of the host cell death pathway by Shigella. Cell Microbiol 16:1757-66 (2014) doi:10.1111/cmi.12367
Siqueira MDS et al. Autophagy and Its Interaction With Intracellular Bacterial Pathogens. Front Immunol 9:935 (2018) doi:10.3389/fimmu.2018.00935
Pinaud L et al. Host Cell Targeting by Enteropathogenic Bacteria T3SS Effectors. Trends Microbiol 26:266-283 (2018) doi:10.1016/j.tim.2018.01.010
PubMed ids linked to this entry: 20228623, 25264025, 25999954, 28393050, 29477730, 29875765, 30953429
